# PCDH19
Type: protein
Organism: Homo sapiens
Identifier: Q8TAB3
Protein name: Protocadherin-19

Targets:
1. PCDH19 stabilizes GABA-A (protein family) by binding. PMID 29360992
2. PCDH19 stabilizes GABRA1 by binding; target in GABA-A (a1-b1-g2) receptor. PMID 29360992
3. PCDH19 stabilizes GABRA2 by binding; target in GABA-A (a2-b1-g2) receptor. PMID 29360992
4. PCDH19 stabilizes GABRA3 by binding; target in GABA-A (a6-b1-g2) receptor. PMID 29360992
5. PCDH19 stabilizes GABRA4 by binding; target in GABA-A (a4-b1-g2) receptor, GABA-A (a4-b2-d) receptor, GABA-A (a4-b3-d) receptor. PMID 29360992
6. PCDH19 stabilizes GABRA5 by binding; target in GABA-A (a5-b1-g2) receptor. PMID 29360992
7. PCDH19 stabilizes GABRA6 by binding; target in GABA-A (a6-b1-g2) receptor, GABA-A (a6-b2-d) receptor, GABA-A (a6-b3-d) receptor. PMID 29360992